MNXR205186: reaction in the MetaNetX namespace

Reaction: CMP (MNXM1103302) + Ganglioside GM3 (d18:1/12:0) (MNXM1371873) = CMP-N-acetyl-beta-neuraminate (MNXM1103953) + beta-GalCer (MNXM1508560)
Not balanced or not checked.

The same reaction in each source database:
- VMH HMR_0824: galactosyl glucosyl ceramide + CMP-N-acetyl-beta-neuraminate(2-) => h + CMP + alpha-N-acetylneuraminosyl-(2->3)-beta-D-galactosyl-(1->4)-beta-D-glucosylceramide(1-)
- VMH SIAT9g: galactosyl glucosyl ceramide + CMP-N-acetyl-beta-neuraminate(2-) => h + CMP + alpha-N-acetylneuraminosyl-(2->3)-beta-D-galactosyl-(1->4)-beta-D-glucosylceramide(1-)
